Dkk3 (dickkopf-3)/CXCR7-mediated Sca-1+ progenitor migration
Binding of Dickkopf-3 to CXCR7 Enhances Vascular Progenitor Cell Migration and Degradable Graft Regeneration. Shirin Issa Bhaloo, et al. Circ Res. 2018 Aug 3;123(4):451-466. PMC6092110, Figure 8

Schematic illustration of Dkk3 (dickkopf-3)/CXCR7-mediated Sca-1+ progenitor migration. The figure depicts the molecular mechanism involved in Sca-1 (stem cell antigen-1)+ progenitor migration induced by Dkk3 binding to CXCR7. Dkk3 present in the cell environment binds to CXCR7 expressed on the surface of Sca-1+ progenitors. On CXCR7 activation, ERK1/2 (extracellular signal-regulated kinases 1/2)-signaling pathway is activated. Phosphorylated ERK1/2 either activates Rac1 (Ras-related C3 botulinum toxin substrate 1) or directly modulates cytoskeleton rearrangement to promote cell migration. Rac1 activation also results from Dkk3 binding to CXCR7, which in turn directly regulates cell migration or stimulates ERK phosphorylation. Rac1 and ERK1/2 seem to work in a feedback manner. The Dkk3/CXCR7 axis promotes AKT phosphorylation via PI3K (phosphatidylinositol 3-kinase), which leads to cytoskeleton rearrangement. RhoA (Ras homolog gene family, member A) activation level is increased in response to Dkk3 binding to CXCR7, leading to MLC (myosin light chain) phosphorylation either directly or via ROCK (Rho-associated protein kinase) activation. MLC activation results in actomyosin contraction required for cell migration.

Text mining of the figure suggests these Homo sapiens genes: AKT3, RHOA, DKK3, AKT1, RAC1, MAPK3, ACKR3, AKT2, ROCK2, MLC1, ROCK1, MAPK1
